# Cyazofamid
KEGG compound C18573

Properties
* Formula: C13H13ClN4O2S
* Exact mass: 324.0448
* Mol weight: 324.79

Classification
* Pesticides > Pesticides > Fungicides > Amide fungicides

Cross-references
* CAS: 120116-88-3
* PubChem: 124489247
